Organism: Bos taurus
Type: enzyme
EC: 2.7.7.41
General function: Lipid transport and metabolism
Specific function: Provides CDP-diacylglycerol, an important precursor for the synthesis of phosphatidylinositol, phosphatidylglycerol, and cardiolipin.

Reactions
Cytidine triphosphate + PA(16:0/18:1(11Z)) => Pyrophosphate + CDP-DG(16:0/18:1(11Z))
Cytidine triphosphate + PA(18:1(9Z)/18:1(9Z)) => Pyrophosphate + CDP-DG(18:1(9Z)/18:1(9Z))
Cytidine triphosphate + PA(18:2(9Z,12Z)/18:2(9Z,12Z)) => Pyrophosphate + CDP-DG(18:2(9Z,12Z)/18:2(9Z,12Z))
Cytidine triphosphate + 1,2-Diacyl-sn-glycerol 3-phosphate => Pyrophosphate + a CDP-diacylglycerol

Pathways
Cardiolipin Biosynthesis (SMP0072032); Cardiolipin Biosynthesis CL(16:0/16:0/16:0/16:0) (SMP0077151); Cardiolipin Biosynthesis CL(16:0/16:0/16:0/16:1(9Z)) (SMP0077152); Cardiolipin Biosynthesis CL(16:0/16:0/16:0/18:0) (SMP0077153); Cardiolipin Biosynthesis CL(16:0/16:0/16:0/18:1(11Z)) (SMP0077154); Cardiolipin Biosynthesis CL(16:0/16:0/16:0/18:1(9Z)) (SMP0077155); Cardiolipin Biosynthesis CL(16:0/16:0/16:0/18:2(9Z,12Z)) (SMP0077156); Cardiolipin Biosynthesis CL(16:0/16:0/16:0/20:4(5Z,8Z,11Z,14Z)) (SMP0077157); Cardiolipin Biosynthesis CL(16:0/16:0/16:0/22:5(4Z,7Z,10Z,13Z,16Z)) (SMP0077158); Cardiolipin Biosynthesis CL(16:0/16:0/16:0/22:5(7Z,10Z,13Z,16Z,19Z)) (SMP0077159); Cardiolipin Biosynthesis CL(16:0/16:0/16:0/22:6(4Z,7Z,10Z,13Z,16Z,19Z)) (SMP0077160); Cardiolipin Biosynthesis CL(16:0/16:0/16:1(9Z)/16:0) (SMP0077161); Cardiolipin Biosynthesis CL(16:0/16:0/16:1(9Z)/16:1(9Z)) (SMP0077162); Cardiolipin Biosynthesis CL(16:0/16:0/16:1(9Z)/18:0) (SMP0077163); Cardiolipin Biosynthesis CL(16:0/16:0/16:1(9Z)/18:1(11Z)) (SMP0077164); Cardiolipin Biosynthesis CL(16:0/16:0/16:1(9Z)/18:1(9Z)) (SMP0077165); Cardiolipin Biosynthesis CL(16:0/16:0/16:1(9Z)/18:2(9Z,12Z)) (SMP0077166); Cardiolipin Biosynthesis CL(16:0/16:0/16:1(9Z)/20:4(5Z,8Z,11Z,14Z)) (SMP0077167); Cardiolipin Biosynthesis CL(16:0/16:0/16:1(9Z)/22:5(4Z,7Z,10Z,13Z,16Z)) (SMP0077168); Cardiolipin Biosynthesis CL(16:0/16:0/16:1(9Z)/22:5(7Z,10Z,13Z,16Z,19Z)) (SMP0077169); Cardiolipin Biosynthesis CL(16:0/16:0/16:1(9Z)/22:6(4Z,7Z,10Z,13Z,16Z,19Z)) (SMP0077170); Cardiolipin Biosynthesis CL(16:0/16:0/18:0/16:0) (SMP0077171); Cardiolipin Biosynthesis CL(16:0/16:0/18:0/16:1(9Z)) (SMP0077172); Cardiolipin Biosynthesis CL(16:0/16:0/18:0/18:0) (SMP0077173); Cardiolipin Biosynthesis CL(16:0/16:0/18:0/18:1(11Z)) (SMP0077174); Cardiolipin Biosynthesis CL(16:0/16:0/18:0/18:1(9Z)) (SMP0077175); Cardiolipin Biosynthesis CL(16:0/16:0/18:0/18:2(9Z,12Z)) (SMP0077176); Cardiolipin Biosynthesis CL(16:0/16:0/18:0/20:4(5Z,8Z,11Z,14Z)) (SMP0077177); Cardiolipin Biosynthesis CL(16:0/16:0/18:0/22:5(4Z,7Z,10Z,13Z,16Z)) (SMP0077178); Cardiolipin Biosynthesis CL(16:0/16:0/18:0/22:5(7Z,10Z,13Z,16Z,19Z)) (SMP0077179); Cardiolipin Biosynthesis CL(16:0/16:0/18:0/22:6(4Z,7Z,10Z,13Z,16Z,19Z)) (SMP0077180); Cardiolipin Biosynthesis CL(16:0/16:0/18:1(11Z)/16:0) (SMP0077181); Cardiolipin Biosynthesis CL(16:0/16:0/18:1(11Z)/16:1(9Z)) (SMP0077182); Cardiolipin Biosynthesis CL(16:0/16:0/18:1(11Z)/18:0) (SMP0077184); Cardiolipin Biosynthesis CL(16:0/16:0/18:1(11Z)/18:1(11Z)) (SMP0077185); Cardiolipin Biosynthesis CL(16:0/16:0/18:1(11Z)/18:1(9Z)) (SMP0077186); Cardiolipin Biosynthesis CL(16:0/16:0/18:1(11Z)/18:2(9Z,12Z)) (SMP0077187); Cardiolipin Biosynthesis CL(16:0/16:0/18:1(11Z)/20:4(5Z,8Z,11Z,14Z)) (SMP0077188); Cardiolipin Biosynthesis CL(16:0/16:0/18:1(11Z)/22:5(4Z,7Z,10Z,13Z,16Z)) (SMP0077189); Cardiolipin Biosynthesis CL(16:0/16:0/18:1(11Z)/22:5(7Z,10Z,13Z,16Z,19Z)) (SMP0077190); Cardiolipin Biosynthesis CL(16:0/16:0/18:1(11Z)/22:6(4Z,7Z,10Z,13Z,16Z,19Z)) (SMP0077191); Cardiolipin Biosynthesis CL(16:0/16:0/18:1(9Z)/16:0) (SMP0077192); Cardiolipin Biosynthesis CL(16:0/16:0/18:1(9Z)/16:1(9Z)) (SMP0077193); Cardiolipin Biosynthesis CL(16:0/16:0/18:1(9Z)/18:0) (SMP0077194); Cardiolipin Biosynthesis CL(16:0/16:0/18:1(9Z)/18:1(11Z)) (SMP0077195); Cardiolipin Biosynthesis CL(16:0/16:0/18:1(9Z)/18:1(9Z)) (SMP0077196); Cardiolipin Biosynthesis CL(16:0/16:0/18:1(9Z)/18:2(9Z,12Z)) (SMP0077197); Cardiolipin Biosynthesis CL(16:0/16:0/18:1(9Z)/20:4(5Z,8Z,11Z,14Z)) (SMP0077198); Cardiolipin Biosynthesis CL(16:0/16:0/18:1(9Z)/22:5(4Z,7Z,10Z,13Z,16Z)) (SMP0077199); Cardiolipin Biosynthesis CL(16:0/16:0/18:1(9Z)/22:5(7Z,10Z,13Z,16Z,19Z)) (SMP0077200); Cardiolipin Biosynthesis CL(16:0/16:0/18:1(9Z)/22:6(4Z,7Z,10Z,13Z,16Z,19Z)) (SMP0077201); Cardiolipin Biosynthesis CL(16:0/16:0/18:2(9Z,12Z)/16:0) (SMP0077202); Cardiolipin Biosynthesis CL(16:0/16:0/18:2(9Z,12Z)/16:1(9Z)) (SMP0077203); Cardiolipin Biosynthesis CL(16:0/16:0/18:2(9Z,12Z)/18:0) (SMP0077204); Cardiolipin Biosynthesis CL(16:0/16:0/18:2(9Z,12Z)/18:1(11Z)) (SMP0077205); Cardiolipin Biosynthesis CL(16:0/16:0/18:2(9Z,12Z)/18:1(9Z)) (SMP0077206); Cardiolipin Biosynthesis CL(16:0/16:0/18:2(9Z,12Z)/18:2(9Z,12Z)) (SMP0077207); Cardiolipin Biosynthesis CL(16:0/16:0/18:2(9Z,12Z)/20:4(5Z,8Z,11Z,14Z)) (SMP0077208); Cardiolipin Biosynthesis CL(16:0/16:0/18:2(9Z,12Z)/22:5(4Z,7Z,10Z,13Z,16Z)) (SMP0077209); Cardiolipin Biosynthesis CL(16:0/16:0/18:2(9Z,12Z)/22:5(7Z,10Z,13Z,16Z,19Z)) (SMP0077210); Cardiolipin Biosynthesis CL(16:0/16:0/18:2(9Z,12Z)/22:6(4Z,7Z,10Z,13Z,16Z,19Z)) (SMP0077211); Cardiolipin Biosynthesis CL(16:0/16:0/20:4(5Z,8Z,11Z,14Z)/16:0) (SMP0077212); Cardiolipin Biosynthesis CL(16:0/16:0/20:4(5Z,8Z,11Z,14Z)/16:1(9Z)) (SMP0077213); Cardiolipin Biosynthesis CL(16:0/16:0/20:4(5Z,8Z,11Z,14Z)/18:0) (SMP0077214); Cardiolipin Biosynthesis CL(16:0/16:0/20:4(5Z,8Z,11Z,14Z)/18:1(11Z)) (SMP0077215); Cardiolipin Biosynthesis CL(16:0/16:0/20:4(5Z,8Z,11Z,14Z)/18:1(9Z)) (SMP0077216); Cardiolipin Biosynthesis CL(16:0/16:0/20:4(5Z,8Z,11Z,14Z)/18:2(9Z,12Z)) (SMP0077217); Cardiolipin Biosynthesis CL(16:0/16:0/20:4(5Z,8Z,11Z,14Z)/20:4(5Z,8Z,11Z,14Z)) (SMP0077218); Cardiolipin Biosynthesis CL(16:0/16:0/20:4(5Z,8Z,11Z,14Z)/22:5(4Z,7Z,10Z,13Z,16Z)) (SMP0077219); Cardiolipin Biosynthesis CL(16:0/16:0/20:4(5Z,8Z,11Z,14Z)/22:5(7Z,10Z,13Z,16Z,19Z)) (SMP0077220); Cardiolipin Biosynthesis CL(16:0/16:0/20:4(5Z,8Z,11Z,14Z)/22:6(4Z,7Z,10Z,13Z,16Z,19Z)) (SMP0077221); Cardiolipin Biosynthesis CL(16:0/16:0/22:5(4Z,7Z,10Z,13Z,16Z)/16:0) (SMP0077222); Cardiolipin Biosynthesis CL(16:0/16:0/22:5(4Z,7Z,10Z,13Z,16Z)/16:1(9Z)) (SMP0077223); Cardiolipin Biosynthesis CL(16:0/16:0/22:5(4Z,7Z,10Z,13Z,16Z)/18:0) (SMP0077224); Cardiolipin Biosynthesis CL(16:0/16:0/22:5(4Z,7Z,10Z,13Z,16Z)/18:1(11Z)) (SMP0077225); Cardiolipin Biosynthesis CL(16:0/16:0/22:5(4Z,7Z,10Z,13Z,16Z)/18:1(9Z)) (SMP0077226); Cardiolipin Biosynthesis CL(16:0/16:0/22:5(4Z,7Z,10Z,13Z,16Z)/18:2(9Z,12Z)) (SMP0077227); Cardiolipin Biosynthesis CL(16:0/16:0/22:5(4Z,7Z,10Z,13Z,16Z)/20:4(5Z,8Z,11Z,14Z)) (SMP0077228); Cardiolipin Biosynthesis CL(16:0/16:0/22:5(4Z,7Z,10Z,13Z,16Z)/22:5(4Z,7Z,10Z,13Z,16Z)) (SMP0077229); Cardiolipin Biosynthesis CL(16:0/16:0/22:5(4Z,7Z,10Z,13Z,16Z)/22:5(7Z,10Z,13Z,16Z,19Z)) (SMP0077230); Cardiolipin Biosynthesis CL(16:0/16:0/22:5(4Z,7Z,10Z,13Z,16Z)/22:6(4Z,7Z,10Z,13Z,16Z,19Z)) (SMP0077231); Cardiolipin Biosynthesis CL(16:0/16:0/22:5(7Z,10Z,13Z,16Z,19Z)/16:0) (SMP0077232); Cardiolipin Biosynthesis CL(16:0/16:0/22:5(7Z,10Z,13Z,16Z,19Z)/16:1(9Z)) (SMP0077233); Cardiolipin Biosynthesis CL(16:0/16:0/22:5(7Z,10Z,13Z,16Z,19Z)/18:0) (SMP0077234); Cardiolipin Biosynthesis CL(16:0/16:0/22:5(7Z,10Z,13Z,16Z,19Z)/18:1(11Z)) (SMP0077235); Cardiolipin Biosynthesis CL(16:0/16:0/22:5(7Z,10Z,13Z,16Z,19Z)/18:1(9Z)) (SMP0077236); Cardiolipin Biosynthesis CL(16:0/16:0/22:5(7Z,10Z,13Z,16Z,19Z)/18:2(9Z,12Z)) (SMP0077237); Cardiolipin Biosynthesis CL(16:0/16:0/22:5(7Z,10Z,13Z,16Z,19Z)/20:4(5Z,8Z,11Z,14Z)) (SMP0077238); Cardiolipin Biosynthesis CL(16:0/16:0/22:5(7Z,10Z,13Z,16Z,19Z)/22:5(4Z,7Z,10Z,13Z,16Z)) (SMP0077239); Cardiolipin Biosynthesis CL(16:0/16:0/22:5(7Z,10Z,13Z,16Z,19Z)/22:5(7Z,10Z,13Z,16Z,19Z)) (SMP0077240); Cardiolipin Biosynthesis CL(16:0/16:0/22:5(7Z,10Z,13Z,16Z,19Z)/22:6(4Z,7Z,10Z,13Z,16Z,19Z)) (SMP0077241); Cardiolipin Biosynthesis CL(16:0/16:0/22:6(4Z,7Z,10Z,13Z,16Z,19Z)/16:0) (SMP0077242); Cardiolipin Biosynthesis CL(16:0/16:0/22:6(4Z,7Z,10Z,13Z,16Z,19Z)/16:1(9Z)) (SMP0077243); Cardiolipin Biosynthesis CL(16:0/16:0/22:6(4Z,7Z,10Z,13Z,16Z,19Z)/18:0) (SMP0077244); Cardiolipin Biosynthesis CL(16:0/16:0/22:6(4Z,7Z,10Z,13Z,16Z,19Z)/18:1(11Z)) (SMP0077245); Cardiolipin Biosynthesis CL(16:0/16:0/22:6(4Z,7Z,10Z,13Z,16Z,19Z)/18:1(9Z)) (SMP0077246); Cardiolipin Biosynthesis CL(16:0/16:0/22:6(4Z,7Z,10Z,13Z,16Z,19Z)/18:2(9Z,12Z)) (SMP0077247); Cardiolipin Biosynthesis CL(16:0/16:0/22:6(4Z,7Z,10Z,13Z,16Z,19Z)/20:4(5Z,8Z,11Z,14Z)) (SMP0077248); Cardiolipin Biosynthesis CL(16:0/16:0/22:6(4Z,7Z,10Z,13Z,16Z,19Z)/22:5(4Z,7Z,10Z,13Z,16Z)) (SMP0077249); Cardiolipin Biosynthesis CL(16:0/16:0/22:6(4Z,7Z,10Z,13Z,16Z,19Z)/22:5(7Z,10Z,13Z,16Z,19Z)) (SMP0077250); Cardiolipin Biosynthesis CL(16:0/16:0/22:6(4Z,7Z,10Z,13Z,16Z,19Z)/22:6(4Z,7Z,10Z,13Z,16Z,19Z)) (SMP0077251); Cardiolipin Biosynthesis CL(16:0/16:1(9Z)/16:0/16:1(9Z)) (SMP0077252); Cardiolipin Biosynthesis CL(16:0/16:1(9Z)/16:0/18:1(11Z)) (SMP0077253); Cardiolipin Biosynthesis CL(16:0/16:1(9Z)/16:0/18:1(9Z)) (SMP0077254); Cardiolipin Biosynthesis CL(16:0/16:1(9Z)/16:0/18:2(9Z,12Z)) (SMP0077255); Cardiolipin Biosynthesis CL(16:0/16:1(9Z)/16:0/20:4(5Z,8Z,11Z,14Z)) (SMP0077256); Cardiolipin Biosynthesis CL(16:0/16:1(9Z)/16:0/22:5(4Z,7Z,10Z,13Z,16Z)) (SMP0077257); Cardiolipin Biosynthesis CL(16:0/16:1(9Z)/16:0/22:5(7Z,10Z,13Z,16Z,19Z)) (SMP0077258); Cardiolipin Biosynthesis CL(16:0/16:1(9Z)/16:0/22:6(4Z,7Z,10Z,13Z,16Z,19Z)) (SMP0077259); Cardiolipin Biosynthesis CL(16:0/16:1(9Z)/16:1(9Z)/16:0) (SMP0077260); Cardiolipin Biosynthesis CL(16:0/16:1(9Z)/16:1(9Z)/16:1(9Z)) (SMP0077261); Cardiolipin Biosynthesis CL(16:0/16:1(9Z)/16:1(9Z)/18:0) (SMP0077262); Cardiolipin Biosynthesis CL(16:0/16:1(9Z)/16:1(9Z)/18:1(11Z)) (SMP0077263); Cardiolipin Biosynthesis CL(16:0/16:1(9Z)/16:1(9Z)/18:1(9Z)) (SMP0077264); Cardiolipin Biosynthesis CL(16:0/16:1(9Z)/16:1(9Z)/18:2(9Z,12Z)) (SMP0077265); Cardiolipin Biosynthesis CL(16:0/16:1(9Z)/16:1(9Z)/20:4(5Z,8Z,11Z,14Z)) (SMP0077266); Cardiolipin Biosynthesis CL(16:0/16:1(9Z)/16:1(9Z)/22:5(4Z,7Z,10Z,13Z,16Z)) (SMP0077267); Cardiolipin Biosynthesis CL(16:0/16:1(9Z)/16:1(9Z)/22:5(7Z,10Z,13Z,16Z,19Z)) (SMP0077268); Cardiolipin Biosynthesis CL(16:0/16:1(9Z)/16:1(9Z)/22:6(4Z,7Z,10Z,13Z,16Z,19Z)) (SMP0077269); Cardiolipin Biosynthesis CL(16:0/16:1(9Z)/18:0/16:0) (SMP0077270); Cardiolipin Biosynthesis CL(16:0/16:1(9Z)/18:0/16:1(9Z)) (SMP0077271); Cardiolipin Biosynthesis CL(16:0/16:1(9Z)/18:0/18:0) (SMP0077272); Cardiolipin Biosynthesis CL(16:0/16:1(9Z)/18:1(11Z)/16:0) (SMP0077273); Cardiolipin Biosynthesis CL(16:0/16:1(9Z)/18:1(11Z)/16:1(9Z)) (SMP0077274); Cardiolipin Biosynthesis CL(16:0/16:1(9Z)/18:1(11Z)/18:1(11Z)) (SMP0077275); Cardiolipin Biosynthesis CL(16:0/16:1(9Z)/18:1(11Z)/18:1(9Z)) (SMP0077276); Cardiolipin Biosynthesis CL(16:0/16:1(9Z)/18:1(9Z)/16:0) (SMP0077277); Cardiolipin Biosynthesis CL(16:0/16:1(9Z)/18:1(9Z)/16:1(9Z)) (SMP0077278); Cardiolipin Biosynthesis CL(16:0/16:1(9Z)/18:1(9Z)/18:1(11Z)) (SMP0077279); Cardiolipin Biosynthesis CL(16:0/16:1(9Z)/18:1(9Z)/18:1(9Z)) (SMP0077280); Cardiolipin Biosynthesis CL(16:0/16:1(9Z)/18:2(9Z,12Z)/16:0) (SMP0077281); Cardiolipin Biosynthesis CL(16:0/16:1(9Z)/18:2(9Z,12Z)/16:1(9Z)) (SMP0077282); Cardiolipin Biosynthesis CL(16:0/16:1(9Z)/18:2(9Z,12Z)/18:2(9Z,12Z)) (SMP0077283); Cardiolipin Biosynthesis CL(16:0/16:1(9Z)/20:4(5Z,8Z,11Z,14Z)/16:0) (SMP0077284); Cardiolipin Biosynthesis CL(16:0/16:1(9Z)/20:4(5Z,8Z,11Z,14Z)/16:1(9Z)) (SMP0077285); Cardiolipin Biosynthesis CL(16:0/16:1(9Z)/20:4(5Z,8Z,11Z,14Z)/20:4(5Z,8Z,11Z,14Z)) (SMP0077286); Cardiolipin Biosynthesis CL(16:0/16:1(9Z)/22:5(4Z,7Z,10Z,13Z,16Z)/16:0) (SMP0077287); Cardiolipin Biosynthesis CL(16:0/16:1(9Z)/22:5(4Z,7Z,10Z,13Z,16Z)/16:1(9Z)) (SMP0077288); Cardiolipin Biosynthesis CL(16:0/16:1(9Z)/22:5(4Z,7Z,10Z,13Z,16Z)/22:5(4Z,7Z,10Z,13Z,16Z)) (SMP0077289); Cardiolipin Biosynthesis CL(16:0/16:1(9Z)/22:5(4Z,7Z,10Z,13Z,16Z)/22:5(7Z,10Z,13Z,16Z,19Z)) (SMP0077290); Cardiolipin Biosynthesis CL(16:0/16:1(9Z)/22:5(7Z,10Z,13Z,16Z,19Z)/16:0) (SMP0077291); Cardiolipin Biosynthesis CL(16:0/16:1(9Z)/22:5(7Z,10Z,13Z,16Z,19Z)/16:1(9Z)) (SMP0077292); Cardiolipin Biosynthesis CL(16:0/16:1(9Z)/22:5(7Z,10Z,13Z,16Z,19Z)/22:5(4Z,7Z,10Z,13Z,16Z)) (SMP0077293); Cardiolipin Biosynthesis CL(16:0/16:1(9Z)/22:5(7Z,10Z,13Z,16Z,19Z)/22:5(7Z,10Z,13Z,16Z,19Z)) (SMP0077294); Cardiolipin Biosynthesis CL(16:0/16:1(9Z)/22:6(4Z,7Z,10Z,13Z,16Z,19Z)/16:0) (SMP0077295); Cardiolipin Biosynthesis CL(16:0/16:1(9Z)/22:6(4Z,7Z,10Z,13Z,16Z,19Z)/16:1(9Z)) (SMP0077296); Cardiolipin Biosynthesis CL(16:0/16:1(9Z)/22:6(4Z,7Z,10Z,13Z,16Z,19Z)/22:6(4Z,7Z,10Z,13Z,16Z,19Z)) (SMP0077297); Cardiolipin Biosynthesis CL(16:0/18:0/16:0/16:1(9Z)) (SMP0077298); Cardiolipin Biosynthesis CL(16:0/18:0/16:0/18:0) (SMP0077299); Cardiolipin Biosynthesis CL(16:0/18:0/16:0/18:1(11Z)) (SMP0077300); Cardiolipin Biosynthesis CL(16:0/18:0/16:0/18:1(9Z)) (SMP0077301); Cardiolipin Biosynthesis CL(16:0/18:0/16:0/18:2(9Z,12Z)) (SMP0077302); Cardiolipin Biosynthesis CL(16:0/18:0/16:0/20:4(5Z,8Z,11Z,14Z)) (SMP0077303); Cardiolipin Biosynthesis CL(16:0/18:0/16:0/22:5(4Z,7Z,10Z,13Z,16Z)) (SMP0077304); Cardiolipin Biosynthesis CL(16:0/18:0/16:0/22:5(7Z,10Z,13Z,16Z,19Z)) (SMP0077305); Cardiolipin Biosynthesis CL(16:0/18:0/16:0/22:6(4Z,7Z,10Z,13Z,16Z,19Z)) (SMP0077306); Cardiolipin Biosynthesis CL(16:0/18:0/16:1(9Z)/16:0) (SMP0077307); Cardiolipin Biosynthesis CL(16:0/18:0/16:1(9Z)/16:1(9Z)) (SMP0077308); Cardiolipin Biosynthesis CL(16:0/18:0/16:1(9Z)/18:0) (SMP0077309); Cardiolipin Biosynthesis CL(16:0/18:0/18:0/16:0) (SMP0077310); Cardiolipin Biosynthesis CL(16:0/18:0/18:0/16:1(9Z)) (SMP0077311); Cardiolipin Biosynthesis CL(16:0/18:0/18:0/18:0) (SMP0077312); Cardiolipin Biosynthesis CL(16:0/18:0/18:0/18:1(11Z)) (SMP0077313); Cardiolipin Biosynthesis CL(16:0/18:0/18:0/18:1(9Z)) (SMP0077314); Cardiolipin Biosynthesis CL(16:0/18:0/18:0/18:2(9Z,12Z)) (SMP0077315); Cardiolipin Biosynthesis CL(16:0/18:0/18:0/20:4(5Z,8Z,11Z,14Z)) (SMP0077316); Cardiolipin Biosynthesis CL(16:0/18:0/18:0/22:5(4Z,7Z,10Z,13Z,16Z)) (SMP0077317); Cardiolipin Biosynthesis CL(16:0/18:0/18:0/22:5(7Z,10Z,13Z,16Z,19Z)) (SMP0077318); Cardiolipin Biosynthesis CL(16:0/18:0/18:0/22:6(4Z,7Z,10Z,13Z,16Z,19Z)) (SMP0077319); Cardiolipin Biosynthesis CL(16:0/18:0/18:1(11Z)/16:0) (SMP0077320); Cardiolipin Biosynthesis CL(16:0/18:0/18:1(11Z)/18:0) (SMP0077321); Cardiolipin Biosynthesis CL(16:0/18:0/18:1(11Z)/18:1(11Z)) (SMP0077322); Cardiolipin Biosynthesis CL(16:0/18:0/18:1(11Z)/18:1(9Z)) (SMP0077323); Cardiolipin Biosynthesis CL(16:0/18:0/18:1(9Z)/16:0) (SMP0077324); Cardiolipin Biosynthesis CL(16:0/18:0/18:1(9Z)/18:0) (SMP0077325); Cardiolipin Biosynthesis CL(16:0/18:0/18:1(9Z)/18:1(11Z)) (SMP0077326); Cardiolipin Biosynthesis CL(16:0/18:0/18:1(9Z)/18:1(9Z)) (SMP0077327); Cardiolipin Biosynthesis CL(16:0/18:0/18:2(9Z,12Z)/16:0) (SMP0077328); Cardiolipin Biosynthesis CL(16:0/18:0/18:2(9Z,12Z)/18:0) (SMP0077329); Cardiolipin Biosynthesis CL(16:0/18:0/18:2(9Z,12Z)/18:2(9Z,12Z)) (SMP0077330); Cardiolipin Biosynthesis CL(16:0/18:0/20:4(5Z,8Z,11Z,14Z)/16:0) (SMP0077331); Cardiolipin Biosynthesis CL(16:0/18:0/20:4(5Z,8Z,11Z,14Z)/18:0) (SMP0077332); Cardiolipin Biosynthesis CL(16:0/18:0/20:4(5Z,8Z,11Z,14Z)/20:4(5Z,8Z,11Z,14Z)) (SMP0077333); Cardiolipin Biosynthesis CL(16:0/18:0/22:5(4Z,7Z,10Z,13Z,16Z)/16:0) (SMP0077334); Cardiolipin Biosynthesis CL(16:0/18:0/22:5(4Z,7Z,10Z,13Z,16Z)/18:0) (SMP0077335); Cardiolipin Biosynthesis CL(16:0/18:0/22:5(4Z,7Z,10Z,13Z,16Z)/22:5(4Z,7Z,10Z,13Z,16Z)) (SMP0077336); Cardiolipin Biosynthesis CL(16:0/18:0/22:5(4Z,7Z,10Z,13Z,16Z)/22:5(7Z,10Z,13Z,16Z,19Z)) (SMP0077337); Cardiolipin Biosynthesis CL(16:0/18:0/22:5(7Z,10Z,13Z,16Z,19Z)/16:0) (SMP0077338); Cardiolipin Biosynthesis CL(16:0/18:0/22:5(7Z,10Z,13Z,16Z,19Z)/18:0) (SMP0077339); Cardiolipin Biosynthesis CL(16:0/18:0/22:5(7Z,10Z,13Z,16Z,19Z)/22:5(4Z,7Z,10Z,13Z,16Z)) (SMP0077340); Cardiolipin Biosynthesis CL(16:0/18:0/22:5(7Z,10Z,13Z,16Z,19Z)/22:5(7Z,10Z,13Z,16Z,19Z)) (SMP0077341); Cardiolipin Biosynthesis CL(16:0/18:0/22:6(4Z,7Z,10Z,13Z,16Z,19Z)/16:0) (SMP0077342); Cardiolipin Biosynthesis CL(16:0/18:0/22:6(4Z,7Z,10Z,13Z,16Z,19Z)/18:0) (SMP0077343); Cardiolipin Biosynthesis CL(16:0/18:0/22:6(4Z,7Z,10Z,13Z,16Z,19Z)/22:6(4Z,7Z,10Z,13Z,16Z,19Z)) (SMP0077344); Cardiolipin Biosynthesis CL(16:0/18:1(11Z)/16:0/18:1(11Z)) (SMP0077345); Cardiolipin Biosynthesis CL(16:0/18:1(11Z)/16:0/18:1(9Z)) (SMP0077346); Cardiolipin Biosynthesis CL(16:0/18:1(11Z)/16:0/18:2(9Z,12Z)) (SMP0077347); Cardiolipin Biosynthesis CL(16:0/18:1(11Z)/16:0/20:4(5Z,8Z,11Z,14Z)) (SMP0077348); Cardiolipin Biosynthesis CL(16:0/18:1(11Z)/16:0/22:5(4Z,7Z,10Z,13Z,16Z)) (SMP0077349); Cardiolipin Biosynthesis CL(16:0/18:1(11Z)/16:0/22:5(7Z,10Z,13Z,16Z,19Z)) (SMP0077350); Cardiolipin Biosynthesis CL(16:0/18:1(11Z)/16:0/22:6(4Z,7Z,10Z,13Z,16Z,19Z)) (SMP0077351); Cardiolipin Biosynthesis CL(16:0/18:1(11Z)/16:1(9Z)/16:0) (SMP0077352); Cardiolipin Biosynthesis CL(16:0/18:1(11Z)/16:1(9Z)/16:1(9Z)) (SMP0077353); Cardiolipin Biosynthesis CL(16:0/18:1(11Z)/16:1(9Z)/18:1(11Z)) (SMP0077354); Cardiolipin Biosynthesis CL(16:0/18:1(11Z)/16:1(9Z)/18:1(9Z)) (SMP0077355); Cardiolipin Biosynthesis CL(16:0/18:1(11Z)/18:0/16:0) (SMP0077356); Cardiolipin Biosynthesis CL(16:0/18:1(11Z)/18:0/18:0) (SMP0077357); Cardiolipin Biosynthesis CL(16:0/18:1(11Z)/18:0/18:1(11Z)) (SMP0077358); Cardiolipin Biosynthesis CL(16:0/18:1(11Z)/18:0/18:1(9Z)) (SMP0077359); Cardiolipin Biosynthesis CL(16:0/18:1(11Z)/18:1(11Z)/16:0) (SMP0077360); Cardiolipin Biosynthesis CL(16:0/18:1(11Z)/18:1(11Z)/16:1(9Z)) (SMP0077361); Cardiolipin Biosynthesis CL(16:0/18:1(11Z)/18:1(11Z)/18:0) (SMP0077362); Cardiolipin Biosynthesis CL(16:0/18:1(11Z)/18:1(11Z)/18:1(11Z)) (SMP0077363); Cardiolipin Biosynthesis CL(16:0/18:1(11Z)/18:1(11Z)/18:1(9Z)) (SMP0077364); Cardiolipin Biosynthesis CL(16:0/18:1(11Z)/18:1(11Z)/18:2(9Z,12Z)) (SMP0077365); Cardiolipin Biosynthesis CL(16:0/18:1(11Z)/18:1(11Z)/20:4(5Z,8Z,11Z,14Z)) (SMP0077366); Cardiolipin Biosynthesis CL(16:0/18:1(11Z)/18:1(11Z)/22:5(4Z,7Z,10Z,13Z,16Z)) (SMP0077367); Cardiolipin Biosynthesis CL(16:0/18:1(11Z)/18:1(11Z)/22:5(7Z,10Z,13Z,16Z,19Z)) (SMP0077368); Cardiolipin Biosynthesis CL(16:0/18:1(11Z)/18:1(11Z)/22:6(4Z,7Z,10Z,13Z,16Z,19Z)) (SMP0077369); Cardiolipin Biosynthesis CL(16:0/18:1(11Z)/18:1(9Z)/16:0) (SMP0077370); Cardiolipin Biosynthesis CL(16:0/18:1(11Z)/18:1(9Z)/16:1(9Z)) (SMP0077371); Cardiolipin Biosynthesis CL(16:0/18:1(11Z)/18:1(9Z)/18:0) (SMP0077372); Cardiolipin Biosynthesis CL(16:0/18:1(11Z)/18:1(9Z)/18:1(11Z)) (SMP0077373); Cardiolipin Biosynthesis CL(16:0/18:1(11Z)/18:1(9Z)/18:1(9Z)) (SMP0077374); Cardiolipin Biosynthesis CL(16:0/18:1(11Z)/18:1(9Z)/18:2(9Z,12Z)) (SMP0077375); Cardiolipin Biosynthesis CL(16:0/18:1(11Z)/18:1(9Z)/20:4(5Z,8Z,11Z,14Z)) (SMP0077376); Cardiolipin Biosynthesis CL(16:0/18:1(11Z)/18:1(9Z)/22:5(4Z,7Z,10Z,13Z,16Z)) (SMP0077377); Cardiolipin Biosynthesis CL(16:0/18:1(11Z)/18:1(9Z)/22:5(7Z,10Z,13Z,16Z,19Z)) (SMP0077378); Cardiolipin Biosynthesis CL(16:0/18:1(11Z)/18:1(9Z)/22:6(4Z,7Z,10Z,13Z,16Z,19Z)) (SMP0077379); Cardiolipin Biosynthesis CL(16:0/18:1(11Z)/18:2(9Z,12Z)/16:0) (SMP0077380); Cardiolipin Biosynthesis CL(16:0/18:1(11Z)/18:2(9Z,12Z)/18:1(11Z)) (SMP0077381); Cardiolipin Biosynthesis CL(16:0/18:1(11Z)/18:2(9Z,12Z)/18:1(9Z)) (SMP0077382); Cardiolipin Biosynthesis CL(16:0/18:1(11Z)/18:2(9Z,12Z)/18:2(9Z,12Z)) (SMP0077383); Cardiolipin Biosynthesis CL(16:0/18:1(11Z)/20:4(5Z,8Z,11Z,14Z)/16:0) (SMP0077384); Cardiolipin Biosynthesis CL(16:0/18:1(11Z)/20:4(5Z,8Z,11Z,14Z)/18:1(11Z)) (SMP0077385); Cardiolipin Biosynthesis CL(16:0/18:1(11Z)/20:4(5Z,8Z,11Z,14Z)/18:1(9Z)) (SMP0077386); Cardiolipin Biosynthesis CL(16:0/18:1(11Z)/20:4(5Z,8Z,11Z,14Z)/20:4(5Z,8Z,11Z,14Z)) (SMP0077387); Cardiolipin Biosynthesis CL(16:0/18:1(11Z)/22:5(4Z,7Z,10Z,13Z,16Z)/16:0) (SMP0077388); Cardiolipin Biosynthesis CL(16:0/18:1(11Z)/22:5(4Z,7Z,10Z,13Z,16Z)/18:1(11Z)) (SMP0077389); Cardiolipin Biosynthesis CL(16:0/18:1(11Z)/22:5(4Z,7Z,10Z,13Z,16Z)/18:1(9Z)) (SMP0077390); Cardiolipin Biosynthesis CL(16:0/18:1(11Z)/22:5(4Z,7Z,10Z,13Z,16Z)/22:5(4Z,7Z,10Z,13Z,16Z)) (SMP0077391); Cardiolipin Biosynthesis CL(16:0/18:1(11Z)/22:5(4Z,7Z,10Z,13Z,16Z)/22:5(7Z,10Z,13Z,16Z,19Z)) (SMP0077392); Cardiolipin Biosynthesis CL(16:0/18:1(11Z)/22:5(7Z,10Z,13Z,16Z,19Z)/16:0) (SMP0077393); Cardiolipin Biosynthesis CL(16:0/18:1(11Z)/22:5(7Z,10Z,13Z,16Z,19Z)/18:1(11Z)) (SMP0077394); Cardiolipin Biosynthesis CL(16:0/18:1(11Z)/22:5(7Z,10Z,13Z,16Z,19Z)/18:1(9Z)) (SMP0077395); Cardiolipin Biosynthesis CL(16:0/18:1(11Z)/22:5(7Z,10Z,13Z,16Z,19Z)/22:5(4Z,7Z,10Z,13Z,16Z)) (SMP0077396); Cardiolipin Biosynthesis CL(16:0/18:1(11Z)/22:5(7Z,10Z,13Z,16Z,19Z)/22:5(7Z,10Z,13Z,16Z,19Z)) (SMP0077397); Cardiolipin Biosynthesis CL(16:0/18:1(11Z)/22:6(4Z,7Z,10Z,13Z,16Z,19Z)/16:0) (SMP0077398); Cardiolipin Biosynthesis CL(16:0/18:1(11Z)/22:6(4Z,7Z,10Z,13Z,16Z,19Z)/18:1(11Z)) (SMP0077399); Cardiolipin Biosynthesis CL(16:0/18:1(11Z)/22:6(4Z,7Z,10Z,13Z,16Z,19Z)/18:1(9Z)) (SMP0077400); Cardiolipin Biosynthesis CL(16:0/18:1(11Z)/22:6(4Z,7Z,10Z,13Z,16Z,19Z)/22:6(4Z,7Z,10Z,13Z,16Z,19Z)) (SMP0077401); Cardiolipin Biosynthesis CL(16:0/18:1(9Z)/16:0/18:1(9Z)) (SMP0077402); Cardiolipin Biosynthesis CL(16:0/18:1(9Z)/16:0/18:2(9Z,12Z)) (SMP0077403); Cardiolipin Biosynthesis CL(16:0/18:1(9Z)/16:0/20:4(5Z,8Z,11Z,14Z)) (SMP0077404); Cardiolipin Biosynthesis CL(16:0/18:1(9Z)/16:0/22:5(4Z,7Z,10Z,13Z,16Z)) (SMP0077405); Cardiolipin Biosynthesis CL(16:0/18:1(9Z)/16:0/22:5(7Z,10Z,13Z,16Z,19Z)) (SMP0077406); Cardiolipin Biosynthesis CL(16:0/18:1(9Z)/16:0/22:6(4Z,7Z,10Z,13Z,16Z,19Z)) (SMP0077407); Cardiolipin Biosynthesis CL(16:0/18:1(9Z)/16:1(9Z)/16:0) (SMP0077408); Cardiolipin Biosynthesis CL(16:0/18:1(9Z)/16:1(9Z)/16:1(9Z)) (SMP0077409); Cardiolipin Biosynthesis CL(16:0/18:1(9Z)/16:1(9Z)/18:1(11Z)) (SMP0077410); Cardiolipin Biosynthesis CL(16:0/18:1(9Z)/16:1(9Z)/18:1(9Z)) (SMP0077411); Cardiolipin Biosynthesis CL(16:0/18:1(9Z)/18:0/16:0) (SMP0077412); Cardiolipin Biosynthesis CL(16:0/18:1(9Z)/18:0/18:0) (SMP0077413); Cardiolipin Biosynthesis CL(16:0/18:1(9Z)/18:0/18:1(11Z)) (SMP0077414); Cardiolipin Biosynthesis CL(16:0/18:1(9Z)/18:0/18:1(9Z)) (SMP0077415); Cardiolipin Biosynthesis CL(16:0/18:1(9Z)/18:1(11Z)/16:0) (SMP0077416); Cardiolipin Biosynthesis CL(16:0/18:1(9Z)/18:1(11Z)/16:1(9Z)) (SMP0077417); Cardiolipin Biosynthesis CL(16:0/18:1(9Z)/18:1(11Z)/18:0) (SMP0077418); Cardiolipin Biosynthesis CL(16:0/18:1(9Z)/18:1(11Z)/18:1(11Z)) (SMP0077419); Cardiolipin Biosynthesis CL(16:0/18:1(9Z)/18:1(11Z)/18:1(9Z)) (SMP0077420); Cardiolipin Biosynthesis CL(16:0/18:1(9Z)/18:1(11Z)/18:2(9Z,12Z)) (SMP0077421); Cardiolipin Biosynthesis CL(16:0/18:1(9Z)/18:1(11Z)/20:4(5Z,8Z,11Z,14Z)) (SMP0077422); Cardiolipin Biosynthesis CL(16:0/18:1(9Z)/18:1(11Z)/22:5(4Z,7Z,10Z,13Z,16Z)) (SMP0077423); Cardiolipin Biosynthesis CL(16:0/18:1(9Z)/18:1(11Z)/22:5(7Z,10Z,13Z,16Z,19Z)) (SMP0077424); Cardiolipin Biosynthesis CL(16:0/18:1(9Z)/18:1(11Z)/22:6(4Z,7Z,10Z,13Z,16Z,19Z)) (SMP0077425); Cardiolipin Biosynthesis CL(16:0/18:1(9Z)/18:1(9Z)/16:0) (SMP0077426); Cardiolipin Biosynthesis CL(16:0/18:1(9Z)/18:1(9Z)/16:1(9Z)) (SMP0077427); Cardiolipin Biosynthesis CL(16:0/18:1(9Z)/18:1(9Z)/18:0) (SMP0077428); Cardiolipin Biosynthesis CL(16:0/18:1(9Z)/18:1(9Z)/18:1(11Z)) (SMP0077429); Cardiolipin Biosynthesis CL(16:0/18:1(9Z)/18:1(9Z)/18:1(9Z)) (SMP0077430)

Protein: Phosphatidate cytidylyltransferase 2 (gene CDS2, UniProt A0JNC1, BMDBP00079) (part 1 of 16)